MNXR106128: Resistance-Nodulation-Cell Division (RND)

Reaction: hydrogencarbonate [side 1] + 2,4-dinitrophenyl-S-glutathione [side 1] + bilirubin IXalpha bis-beta-D-glucuronoside [side 2] = hydrogencarbonate [side 2] + 2,4-dinitrophenyl-S-glutathione [side 2] + bilirubin IXalpha bis-beta-D-glucuronoside [side 1]
Mass and charge balanced. Transport between compartments.
EC numbers: 2.A.60.1.5

The same reaction in each source database:
- BiGG r2231 (Resistance-Nodulation-Cell Division (RND)): Bicarbonate [extracellular] + Bilirubin beta-diglucuronide [cytosol] + S-glutathionyl-2-4-dinitrobenzene [extracellular] = Bicarbonate [cytosol] + Bilirubin beta-diglucuronide [extracellular] + S-glutathionyl-2-4-dinitrobenzene [cytosol]
- VMH r2231: Bicarbonate [cytosol] + bis(beta-glucosyluronate)bilirubin [extracellular] + 1-(S-Glutathionyl)-2,4-Dinitrobenzene [cytosol] => Bicarbonate [extracellular] + bis(beta-glucosyluronate)bilirubin [cytosol] + 1-(S-Glutathionyl)-2,4-Dinitrobenzene [extracellular]
